One subsystem of Koduru2022 - Lactobacillus casei BL23 (BioModels MODEL2210190002), a genome-scale metabolic model of Lacticaseibacillus casei BL23: 10 reactions and 9 genes.

- N(omega)-(L-Arginino)succinate <-> L-Arginine + Fumarate in the cytoplasm. argininosuccinate lyase (EC 4.3.2.1), encoded by COBRAProtein95.
- ATP + L-Glutamate -> ADP + L-Glutamate 5-phosphate in the cytoplasm. glutamate 5-kinase (EC 2.7.2.11), encoded by COBRAProtein278.
- L-Glutamate 5-phosphate + H+ + Nicotinamide adenine dinucleotide phosphate - reduced -> L-Glutamate 5-semialdehyde + Nicotinamide adenine dinucleotide phosphate + Phosphate in the cytoplasm. glutamate-5-semialdehyde dehydrogenase (EC 1.2.1.41), encoded by COBRAProtein229.
- L-Glutamate 5-semialdehyde <-> 1-Pyrroline-5-carboxylate + H2O + H+ in the cytoplasm. L-glutamate 5-semialdehyde dehydratase (spontaneous) (EC 4.2.1.19), no gene assigned.
- 1-Pyrroline-5-carboxylate + 2 H+ + Nicotinamide adenine dinucleotide phosphate - reduced -> Nicotinamide adenine dinucleotide phosphate + L-Proline in the cytoplasm. pyrroline-5-carboxylate reductase (EC 1.5.1.2), encoded by COBRAProtein405.
- 1-Pyrroline-5-carboxylate + 2 H+ + Nicotinamide adenine dinucleotide - reduced -> Nicotinamide adenine dinucleotide + L-Proline in the cytoplasm. L-Proline:NAD+ 5-oxidoreductase (EC 1.5.1.2), encoded by COBRAProtein405.
- N2-Acetyl-L-ornithine + H2O -> Acetate + L-Ornithine in the cytoplasm. acetylornithine deacetylase (EC 3.5.1.16), encoded by COBRAProtein402.
- H+ + L-Ornithine -> CO2 + Putrescine in the cytoplasm. L ornithine carboxy lyase putrescine forming (EC 4.1.1.17), encoded by COBRAProtein611 or COBRAProtein164.
- L-Ornithine -> H+ + Ammonia + L-Proline in the cytoplasm. ornithine cyclodeaminase (EC 4.3.1.12), encoded by COBRAProtein660.
- N Acetyl L glutamate + ADP -> N Acetyl L glutamyl 5 phosphate + ATP in the cytoplasm. 3-keto-L-gulonate 6-phosphate decarboxylase (EC 2.7.2.8), encoded by COBRAProtein693.

Genes: COBRAProtein95, COBRAProtein229, COBRAProtein278, COBRAProtein402, COBRAProtein405, COBRAProtein611, COBRAProtein164, COBRAProtein660, COBRAProtein693

Subsystem: Arginine and proline metabolism